HIV/AIDS
Rattus norvegicus, PhosphoSitePlus disease-associated sites

Proteins with increased modification (1):
- Rb1 (RB transcriptional corepressor 1): S787-p increased; PMID 21504794
